Data on one enzyme class from the literature (BRENDA) (part 2 of 15)
Reaction: ATP + alpha-D-glucose 1-phosphate = diphosphate + ADP-glucose
KM in Solanum tuberosum: 0.19 mM for ATP (reduced wild-type, pH 7.4, 37°C, presence of 3-phosphoglycerate) [Boehlein 2013]; 0.29 mM for ATP (reduced wild-type, pH 7.4, 37°C, presence of phosphate) [Boehlein 2013]; 0.3 mM for ATP (chimeric enzyme, pH 7.4, 37°C, presence of phosphate) [Boehlein 2013]; 0.31 mM for ATP (reduced wild-type, pH 7.4, 37°C) [Boehlein 2013]; 0.9 mM for ATP (chimeric enzyme, pH 7.4, 37°C) [Boehlein 2013]; 1.07 mM for alpha-D-glucose 1-phosphate (reduced wild-type, pH 7.4, 37°C) [Boehlein 2013]; 1.63 mM for alpha-D-glucose 1-phosphate (oxidzed wild-type, pH 7.4, 37°C) [Boehlein 2013]; 4.01 mM for alpha-D-glucose 1-phosphate (oxidized wild-type, pH 7.4, 37°C, presence of phosphate) [Boehlein 2013]; 5.18 mM for alpha-D-glucose 1-phosphate (reduced wild-type, pH 7.4, 37°C, presence of phosphate) [Boehlein 2013]; 6.79 mM for alpha-D-glucose 1-phosphate (chimeric enzyme, pH 7.4, 37°C, presence of phosphate) [Boehlein 2013]; 11.9 mM for alpha-D-glucose 1-phosphate (chimeric enzyme, pH 7.4, 37°C) [Boehlein 2013]; 0.074 mM for alpha-D-glucose 1-phosphate (large subunit mutant G101N, pH 7.5, 37°C) [Wakuta 2013]; 0.081 mM for alpha-D-glucose 1-phosphate (large subunit mutant E38K/G101N, pH 7.5, 37°C) [Wakuta 2013]; 0.11 mM for ATP (large subunit mutant E38K/G101N, pH 7.5, 37°C) [Wakuta 2013]; 0.14 mM for ATP (wild-type, pH 7.5, 37°C) [Wakuta 2013]; 0.15 mM for alpha-D-glucose 1-phosphate (wild-type, pH 7.5, 37°C) [Wakuta 2013]; 0.16 mM for ATP (large subunit mutant E38K, pH 7.5, 37°C) [Wakuta 2013]; 0.17 mM for alpha-D-glucose 1-phosphate (large subunit mutant E38K, pH 7.5, 37°C) [Wakuta 2013]; 0.17 mM for ATP (large subunit mutant G101N, pH 7.5, 37°C) [Wakuta 2013]; 0.158 mM for alpha-D-glucose 1-phosphate (heterodimer of small/large subunit, presence of ATPgammaS, pH 7.4, 25°C) [Cakir 2015]; 0.17 mM for ATP (heterodimer of small/large subunit, pH 7.4, 25°C) [Cakir 2015]; 0.194 mM for alpha-D-glucose 1-phosphate (heterodimer of small/large subunit, pH 7.4, 25°C) [Cakir 2015]; 0.2 mM for ATP (small subunit, pH 7.4, 25°C) [Cakir 2015]; 0.044 mM for alpha-D-glucose 1-phosphate (wild-type, pH 7.4, 37°C) [Seferoglu 2014]; 0.05 mM for ATP (wild-type, pH 7.4, 37°C) [Seferoglu 2014]; 0.09 mM for ATP (large subunit E370G/small subunit wild-type, pH 7.4, 37°C) [Seferoglu 2014]; 0.13 mM for alpha-D-glucose 1-phosphate (large subunit E370G/small subunit wild-type, pH 7.4, 37°C) [Seferoglu 2014]
kcat in Solanum tuberosum: turnover numbers for mosaic AGPases derived from protein motifs normally expressed in the Zea mays endosperm and the Solanum tuberosum tuber [Boehlein 2005]; 0.002 s-1 for alpha-D-glucose 1-phosphate (mutation D157L, large subunit, plus D143N, small subunit) [Hwang 2006]; 0.003 s-1 for ATP (mutation D157L, large subunit, plus D143N, small subunit) [Hwang 2006]; 0.03 s-1 for ATP (mutant D143N, small subunit) [Hwang 2006]; 0.03 s-1 for alpha-D-glucose 1-phosphate (mutant D143N, small subunit) [Hwang 2006]; 0.07 s-1 for ATP (mutation K41R, large subunit, plus D143N, small subunit) [Hwang 2006]; 0.07 s-1 for alpha-D-glucose 1-phosphate (mutation K41R, large subunit, plus D143N, small subunit) [Hwang 2006]; 4 s-1 for alpha-D-glucose 1-phosphate (mutation T51K, large subunit, plus D143N, small subunit) [Hwang 2006]; 4.1 s-1 for ATP (mutation T51K, large subunit, plus D143N, small subunit) [Hwang 2006]; 8 s-1 for ATP (mutant T129V/A132V) [Hwang 2006]; 9 s-1 for alpha-D-glucose 1-phosphate (mutation K41R/T51K, large subunit, plus D143N, small subunit) [Hwang 2006]; 10 s-1 for alpha-D-glucose 1-phosphate (mutant T129V/A132V) [Hwang 2006]; 11 s-1 for alpha-D-glucose 1-phosphate (mutant G128L) [Hwang 2006]; 11.9 s-1 for ATP (mutation K41R/T51K, large subunit, plus D143N, small subunit) [Hwang 2006]; 12 s-1 for ATP (mutant G128L) [Hwang 2006]; 15 s-1 for ATP (mutant D157L) [Hwang 2006]; 15 s-1 for alpha-D-glucose 1-phosphate (mutant D157L) [Hwang 2006]; 16 s-1 for alpha-D-glucose 1-phosphate (mutant A132D) [Hwang 2006]; 16 s-1 for ATP (mutant A132V) [Hwang 2006]; 18 s-1 for ATP (mutant A132D) [Hwang 2006]; 19 s-1 for ATP (mutant A132F) [Hwang 2006]; 21 s-1 for alpha-D-glucose 1-phosphate (mutant A132N) [Hwang 2006]; 22 s-1 for ATP (mutant A132N) [Hwang 2006]; 23 s-1 for alpha-D-glucose 1-phosphate (mutant A132V) [Hwang 2006]; 23 s-1 for ATP (mutant G267L) [Hwang 2006]; 24 s-1 for alpha-D-glucose 1-phosphate (mutant A132F) [Hwang 2006]; 27 s-1 for alpha-D-glucose 1-phosphate (mutant G267L) [Hwang 2006]; 33 s-1 for alpha-D-glucose 1-phosphate (mutant D157E) [Hwang 2006]; 33 s-1 for ATP (mutant G128A) [Hwang 2006]; 33 s-1 for alpha-D-glucose 1-phosphate (mutant G128A) [Hwang 2006]; 40 s-1 for alpha-D-glucose 1-phosphate (mutant G37A) [Hwang 2006]; 43 s-1 for ATP (mutant D157E) [Hwang 2006]; 43 s-1 for ATP (mutant G37A) [Hwang 2006]; 45 s-1 for ATP (mutant T129V) [Hwang 2006]; 47 s-1 for alpha-D-glucose 1-phosphate (mutant T129V) [Hwang 2006]; 63 s-1 for alpha-D-glucose 1-phosphate (mutant D157N) [Hwang 2006]
kcat in Solanum tuberosum: 75 s-1 for ATP (mutant D157N) [Hwang 2006]; 81 s-1 for alpha-D-glucose 1-phosphate (mutant K41R/T51K) [Hwang 2006]; 83 s-1 for ATP (mutant K41R/T51K) [Hwang 2006]; 85 s-1 for ATP (mutant T51K) [Hwang 2006]; 93 s-1 for alpha-D-glucose 1-phosphate (mutant T51K) [Hwang 2006]; 98 s-1 for alpha-D-glucose 1-phosphate (mutant G267S) [Hwang 2006]; 107 s-1 for ATP (mutant G267S) [Hwang 2006]; 133 s-1 for alpha-D-glucose 1-phosphate (mutant G36A) [Hwang 2006]; 139 s-1 for ATP (mutant K41R) [Hwang 2006]; 142 s-1 for ATP (mutant G36A) [Hwang 2006]; 143 s-1 for ATP (mutant Q127M) [Hwang 2006]; 145 s-1 for alpha-D-glucose 1-phosphate (mutant K41R) [Hwang 2006]; 154 s-1 for alpha-D-glucose 1-phosphate (mutant Q127M) [Hwang 2006]; 158 s-1 for alpha-D-glucose 1-phosphate (wild-type) [Hwang 2006]; 166 s-1 for ATP (wild-type) [Hwang 2006]; 2.7 s-1 for ATP (mutant P44L, 37°C) [Hwang 2007]; 33 s-1 for ATP (mutant P52L, 37°C) [Hwang 2007]; 49 s-1 for ATP (mutant P55L, 37°C) [Hwang 2007]; 62 s-1 for ATP (mutant P17L, 37°C) [Hwang 2007]; 67 s-1 for ATP (mutant P26L, 37°C) [Hwang 2007]; 72 s-1 for ATP (mutant P66L, 37°C) [Hwang 2007]; 96 s-1 for ATP (wild-type, 37°C) [Hwang 2007]; 121 s-1 for diphosphate (37°C, wild-type large subunit) [Hwang 2008]; 139 s-1 for ADP-glucose (37°C, wild-type large subunit) [Hwang 2008]; 158 s-1 for alpha-D-glucose 1-phosphate (37°C, wild-type large subunit) [Hwang 2008]; 166 s-1 for ATP (37°C, wild-type large subunit) [Hwang 2008]; 3.9 s-1 for ATP (oxidized wild-type, pH 7.4, 37°C, presence of phosphate) [Boehlein 2013]; 5.4 s-1 for ATP (reduced wild-type, pH 7.4, 37°C, presence of phosphate) [Boehlein 2013]; 13.7 s-1 for ATP (reduced wild-type, pH 7.4, 37°C) [Boehlein 2013]; 15.4 s-1 for ATP (oxidized wild-type, pH 7.4, 37°C) [Boehlein 2013]; 47.5 s-1 for ATP (chimeric enzyme, pH 7.4, 37°C, presence of 3-phosphoglycerate) [Boehlein 2013]; 67.6 s-1 for ATP (chimeric enzyme, pH 7.4, 37°C) [Boehlein 2013]; 70.6 s-1 for ATP (chimeric enzyme, pH 7.4, 37°C, presence of phosphate) [Boehlein 2013]; 147.7 s-1 for ATP (reduced wild-type, pH 7.4, 37°C, presence of 3-phosphoglycerate) [Boehlein 2013]; 163.1 s-1 for ATP (oxidized wild-type, pH 7.4, 37°C, presence of 3-phosphoglycerate) [Boehlein 2013]; 101 s-1 for alpha-D-glucose 1-phosphate (large subunit mutant G101N, pH 7.5, 37°C) [Wakuta 2013]; 105 s-1 for alpha-D-glucose 1-phosphate (large subunit mutant E38K/G101N, pH 7.5, 37°C) [Wakuta 2013]; 117 s-1 for ATP (large subunit mutant E38K/G101N, pH 7.5, 37°C) [Wakuta 2013]
kcat in Solanum tuberosum: 140 s-1 for ATP (large subunit mutant E38K, pH 7.5, 37°C) [Wakuta 2013]; 142 s-1 for alpha-D-glucose 1-phosphate (large subunit mutant E38K, pH 7.5, 37°C) [Wakuta 2013]; 148 s-1 for ATP (large subunit mutant G101N, pH 7.5, 37°C) [Wakuta 2013]; 204 s-1 for ATP (wild-type, pH 7.5, 37°C) [Wakuta 2013]; 266 s-1 for alpha-D-glucose 1-phosphate (wild-type, pH 7.5, 37°C) [Wakuta 2013]
kcat/KM in Solanum tuberosum: 819 mM-1 s-1 for alpha-D-glucose 1-phosphate (large subunit mutant E38K, pH 7.5, 37°C) [Wakuta 2013]; 876 mM-1 s-1 for ATP (large subunit mutant G101N, pH 7.5, 37°C) [Wakuta 2013]; 893 mM-1 s-1 for ATP (large subunit mutant E38K, pH 7.5, 37°C) [Wakuta 2013]; 1100 mM-1 s-1 for ATP (large subunit mutant E38K/G101N, pH 7.5, 37°C) [Wakuta 2013]; 1300 mM-1 s-1 for alpha-D-glucose 1-phosphate (large subunit mutant E38K/G101N, pH 7.5, 37°C) [Wakuta 2013]; 1360 mM-1 s-1 for alpha-D-glucose 1-phosphate (large subunit mutant G101N, pH 7.5, 37°C) [Wakuta 2013]; 1460 mM-1 s-1 for ATP (wild-type, pH 7.5, 37°C) [Wakuta 2013]; 1800 mM-1 s-1 for alpha-D-glucose 1-phosphate (wild-type, pH 7.5, 37°C) [Wakuta 2013]
Specific activity in Solanum tuberosum: 2.8 µmol/min/mg [Sowokinos 1982]; the small subunit alone is highly active but the large subunit alone has negligible catalytic activity [Ballicora 1995]; 20 µmol/min/mg (final preparation of the small subunits) [Ballicora 1995]; 0.01 µmol/min/mg (mutant D143N, small subunit) [Hwang 2006]; 0.02 µmol/min/mg (mutation K41R, large subunit, plus D143N, small subunit) [Hwang 2006]; 1.02 µmol/min/mg (mutation T51K, large subunit, plus D143N, small subunit) [Hwang 2006]; 1.6 µmol/min/mg (mutant T129V/A132V) [Hwang 2006]; 2.9 µmol/min/mg (mutation K41R/T51K, large subunit, plus D143N, small subunit) [Hwang 2006]; 3.2 µmol/min/mg (mutant G128L) [Hwang 2006]; 5.2 µmol/min/mg (mutant A132F) [Hwang 2006]; 5.2 µmol/min/mg (mutant D157L) [Hwang 2006]; 5.4 µmol/min/mg (mutant A132V) [Hwang 2006]; 5.6 µmol/min/mg (mutant A132D) [Hwang 2006]; 6.5 µmol/min/mg (mutant G267L) [Hwang 2006]; 6.7 µmol/min/mg (mutant A132N) [Hwang 2006]; 7.6 µmol/min/mg (mutant G128A) [Hwang 2006]; 9.5 µmol/min/mg (mutant G37A) [Hwang 2006]; 13.4 µmol/min/mg (mutant D157E) [Hwang 2006]; 14.2 µmol/min/mg (mutant T129V) [Hwang 2006]; 19.1 µmol/min/mg (mutant D157N) [Hwang 2006]; 23 µmol/min/mg (mutant K41R/T51K) [Hwang 2006]; 23.7 µmol/min/mg (mutant T51K) [Hwang 2006]; 26.8 µmol/min/mg (mutant G267S) [Hwang 2006]; 37.5 µmol/min/mg (mutant K41R) [Hwang 2006]; 39.8 µmol/min/mg (mutant Q127M) [Hwang 2006]; 40.5 µmol/min/mg (mutant G36A) [Hwang 2006]; 42 µmol/min/mg (wild-type) [Hwang 2006]; 0.72 µmol/min/mg (purified mutant Mos(1-198, 377-475) in absence of 3-phosphoglycerate) [Boehlein 2008b]; 1.47 µmol/min/mg (purified mutant Mos(1-376) in absence of 3-phosphoglycerate) [Boehlein 2008b]; 1.68 µmol/min/mg (purified mutant Mos(1-198, 430-475) in absence of 3-phosphoglycerate) [Boehlein 2008b]; 1.78 µmol/min/mg (purified mutant Mos(1-198, 377-429) in absence of 3-phosphoglycerate) [Boehlein 2008b]; 1.8 µmol/min/mg (purified mutant Mos(1-277) in absence of 3-phosphoglycerate) [Boehlein 2008b]; 2.45 µmol/min/mg (purified wild-type enzyme, in absence of 3-phosphoglycerate) [Boehlein 2008b]; 4.87 µmol/min/mg (purified mutant Mos(1-198) in absence of 3-phosphoglycerate) [Boehlein 2008b]; 6.14 µmol/min/mg (purified mutant Mos(1-198, 430-475) in presence of 3-phosphoglycerate) [Boehlein 2008b]; 6.81 µmol/min/mg (purified mutant Mos(1-198, 377-429) in presence of 3-phosphoglycerate) [Boehlein 2008b]; 7.29 µmol/min/mg (purified mutant Mos(1-277) in presence of 3-phosphoglycerate) [Boehlein 2008b]
Specific activity in Solanum tuberosum: 8.59 µmol/min/mg (purified mutant Mos(1-198, 377-475) in presence of 3-phosphoglycerate) [Boehlein 2008b]; 9.38 µmol/min/mg (purified mutant Mos(1-376) in presence of 3-phosphoglycerate) [Boehlein 2008b]; 10.87 µmol/min/mg (purified mutant Mos(1-198) in presence of 3-phosphoglycerate) [Boehlein 2008b]; 21.81 µmol/min/mg (purified wild-type enzyme in presence of 3-phosphoglycerate) [Boehlein 2008b]
Function in Solanum tuberosum: physiological function (catalyses the key regulatory step in starch synthesis) [Oliver 2008]; physiological function (ADP-glucose pyrophosphorylase is a key allosteric enzyme involved in higher plants starch biosynthesis) [Tuncel 2008, Baris 2009]; physiological function (ADP-glucose pyrophosphorylase catalyzes the rate-limiting step in starch biosynthesis) [Georgelis 2009]
Localisation in Solanum tuberosum: amyloplast (potato leaf) [Kleczkowski 1991]; plastid [Oliver 2008]
Source tissue in Solanum tuberosum: tuber (growing) [Sowokinos 1982, Sowokinos 1981, La Cognata 1995]; endosperm [Kleczkowski 1991, Preiss 1978, Burger 2003]; leaf [Kleczkowski 1991, Preiss 1978, La Cognata 1995, Crevillen 2003, Chen 2007, Boehlein 2008b]; tuber [Kleczkowski 1991, Preiss 1978, Ballicora 1995, Crevillen 2003, Burger 2003, Jin 2005, Ballicora 2004, Cross 2004, Boehlein 2005, Kim 2007, Hwang 2006, Chen 2007, Hwang 2007, Hwang 2008, Oliver 2008, Tuncel 2008, Kim 2009, Georgelis 2009, Baris 2009, Wakuta 2013]; leaf (sink leaves) [Crevillen 2003]
Post-translational modification in Solanum tuberosum: side-chain modification [Preiss 1978]; side-chain modification (substitution of two lysine residues into maize enzyme to produce a variant containing the three lysines found in the large subunit of potato enzyme has no effect on 3-phosphoglycerate activation of the maize enzyme) [Burger 2003]
Variants in Solanum tuberosum: L48F/V59I (TG-15, significant alteration in effector sensitivity of this homotetrameric enzyme in comparison to wild-type heterotetrameric enzyme) [Salamone 2000]; mosaic AGPases derived from protein motifs normally expressed in the Zea mays endosperm and the Solanum tuberosum tuber. Km for ATP and alpha-D-glucose 1-phosphate do not differ significantly for the mosaic enzymes in the presence of 3-phosphoglycerate. 2fold increase in Km for ATP when the potato small subunit is combined with the maize large subunit (Pss/Mls). Interestingly, the turnover number is increased for all mosaics [Boehlein 2005]; L46F (mutation of small subunit, coexpression with mutation P52L of large subunit, partly restores sensitivity to 3-phosphoglycerate) [Kim 2007]; P112L (mutation of small subunit, coexpression with mutation P52L of large subunit, partly restores sensitivity to 3-phosphoglycerate) [Kim 2007]; P308L (mutation of small subunit, coexpression with mutation P52L of large subunit, partly restores sensitivity to 3-phosphoglycerate) [Kim 2007]; P52L (mutation in large subunit, mutant is 5fold less sensitive to activation by 3-phosphoglycerate) [Kim 2007]; R350K (mutation of small subunit, coexpression with mutation P52L of large subunit, partly restores sensitivity to 3-phosphoglycerate) [Kim 2007]; A132D (mutation in ATP binding region of large subunit, kinetic analysis) [Hwang 2006]; A132F (mutation in ATP binding region of large subunit, kinetic analysis) [Hwang 2006]; A132N (mutation in ATP binding region of large subunit, kinetic analysis) [Hwang 2006]; A132V (mutation in ATP binding region of large subunit, kinetic analysis) [Hwang 2006]; D157E (mutation in ATP binding region of large subunit, kinetic analysis) [Hwang 2006]; D157L (mutation in ATP binding region of large subunit, kinetic analysis) [Hwang 2006]; D157L (mutation in ATP binding region of large subunit, plus mutation D143N in small subunit, kinetic analysis) [Hwang 2006]; D157N (mutation in ATP binding region of large subunit, kinetic analysis) [Hwang 2006]; G128A (mutation in ATP binding region of large subunit, kinetic analysis) [Hwang 2006]; G128L (mutation in ATP binding region of large subunit, kinetic analysis) [Hwang 2006]; G267L (mutation in ATP binding region of large subunit, kinetic analysis) [Hwang 2006]; G267S (mutation in ATP binding region of large subunit, kinetic analysis) [Hwang 2006]; G36A (mutation in ATP binding region of large subunit, kinetic analysis) [Hwang 2006]
Variants in Solanum tuberosum: G37A (mutation in ATP binding region of large subunit, kinetic analysis) [Hwang 2006]; K41R (mutation in ATP binding region of large subunit plus mutation D143N in small subunit, kinetic analysis) [Hwang 2006]; K41R (mutation in ATP binding region of large subunit, kinetic analysis) [Hwang 2006]; K41R/T51K (mutation in ATP binding region of large subunit, kinetic analysis) [Hwang 2006]; K41R/T51K (mutation in ATP binding region of large subunit, plus mutation D143N in small subunit, kinetic analysis) [Hwang 2006]; Q127M (mutation in ATP binding region of large subunit, kinetic analysis) [Hwang 2006]; T129V (mutation in ATP binding region of large subunit, kinetic analysis) [Hwang 2006]; T129V/A132V (mutation in ATP binding region of large subunit, kinetic analysis) [Hwang 2006]; T51K (mutation in ATP binding region of large subunit, kinetic analysis) [Hwang 2006]; T51K (mutation in ATP binding region of large subunit, plus mutation D143N in small subunit, kinetic analysis) [Hwang 2006]; P17L (mutation in large enzyme subunit, moderate effect on catalytic properties) [Hwang 2007]; P26L (mutation in large enzyme subunit, moderate effect on catalytic properties but severely impaired catalytic rates) [Hwang 2007]; P44L (mutation in large enzyme subunit, moderate changes in properties toward 3-phosphoglycerate) [Hwang 2007]; P52L (mutation in large enzyme subunit, down-regulatory properties toward 3-phosphoglycerate) [Hwang 2007]; P55L (mutation in large enzyme subunit, moderate effect on catalytic properties) [Hwang 2007]; P66L (mutation in large enzyme subunit, up-regulatory properties toward 3-phosphoglycerate) [Hwang 2007]; chimeric enzyme containing N-terminus of Solanum tuberosum enzyme small subunit and C-terminus of Anabaena sp. small subunit and the inverse chimera. The N-terminus determines stability and regulatory redox-dependent properties. The interaction between the putative N- and C-domains determines the affinity for 3-phosphoglycerate [Iglesias 2006]; generation of hybrid enzymes using Solanum tuberosum large subunit and Arabidopsis thaliana small subunit and vice versa using different arabidospsis large subunit isoforms. Hybrid potato small subunit with Arabidopsis large subunit APL1 is extremely sensitive against 3-phosphoglycerate and phosphate, while hybrid potato small subunit with Arabidosis large subunit APL2 is rather insensitive to both [Ventriglia 2007]; construction of a LRKNSWT heterotetramer, the LS mutant homotetramer LRKN is catalytically very inefficient, binds ATP less efficiently, and is less heat-stable, overview [Hwang 2008]
Variants in Solanum tuberosum: S302N (site-directed mutagenesis, the mutant shows increased solubility of the recombinant potato tuber large subunit and, in turn, enabling it to form a homotetrameric structure. The LS302N homotetramer possesses very little enzyme activity at a level 100fold less than that seen for the unactivated small subunit homotetramer. Unlike the small subunit enzyme, the LS302N homotetramer enzyme is neither activated by the effector 3-phosphoglycerate nor inhibited by phosphate. The mutation significantly enhances glycogen production in bacterial host cells) [Hwang 2008]; F332S (site-directed mutagenesis in the potato part of the chimeric mutant) [Boehlein 2008b]; H341Y (site-directed mutagenesis in the potato part of the chimeric mutant) [Boehlein 2008b]; I323V (site-directed mutagenesis in the potato part of the chimeric mutant) [Boehlein 2008b]; expression of the maize/potato small subunit mosaic mutant MP, Mos(1-198), containing the first 198 amino acids of the small subunit of the maize endosperm enzyme and the last 277 amino acids from the potato tuber enzyme, Mos(1-198) and its derivatives are expressed exclusively with the wt maize large subunit, SH2. In the absence of activator, performs like a wild-type AGPase that is partially activated with ADP-D-glucose, enzymatic activity in the absence of 3-phosphoglycerate is substantially 2-5fold higher than that of wild-type enzyme, while in presence of 3-phosphoglycerate, Mos(1-198) AGPase activity is actually less than that of wild-type enzyme, phenotype, mutant Mos(1-198) naturally occurs in a semiactivated state in the absence of an activator, overview. Mutational exchange of carboxylterminal region containing 15 polymorphic amino acids from 377 to 475 to create Mos(1-198, 430-475) and Mos(1-198, 377-429) leading to reduced enzyme activity independent of 3-phosphoglycerate. Constructed mutant Mos(1-277) exhibits 3-phosphoglycerate-independent activity that is less than mutant Mos(1-198) and wild-type activity. Mutant Mos(1-321) has no detectible activity in the absence of 3-phosphoglycerate. In the presence of 3-phosphoglycerate however, Mos(1-321) activity in the reverse direction is identical to that of Mos(1-277), overview [Boehlein 2008b]; N369H (site-directed mutagenesis in the potato part of the chimeric mutant) [Boehlein 2008b]; V347M (site-directed mutagenesis in the potato part of the chimeric mutant) [Boehlein 2008b]; LSH342A (large subunit mutant, substitution of a critical amino acid regarding the formation of the native heterotetrameric enzyme) [Baris 2009]
Variants in Solanum tuberosum: LSH89A (large subunit mutant, substitution of a critical amino acid regarding the formation of the native heterotetrameric enzyme) [Baris 2009]; LSI330K (large subunit mutant, substitution of a critical amino acid regarding the formation of the native heterotetrameric enzyme) [Baris 2009]; LSI335R (large subunit mutant, substitution of a critical amino acid regarding the formation of the native heterotetrameric enzyme) [Baris 2009]; LSI339A/I330A (large subunit mutant, substitution of critical amino acids regarding the formation of the native heterotetrameric enzyme) [Baris 2009]; LSK334A (large subunit mutant, substitution of a critical amino acid regarding the formation of the native heterotetrameric enzyme) [Baris 2009]; LSK336A (large subunit mutant, substitution of a critical amino acid regarding the formation of the native heterotetrameric enzyme) [Baris 2009]; LSN102A (large subunit mutant, substitution of a critical amino acid regarding the formation of the native heterotetrameric enzyme) [Baris 2009]; LSN87A (large subunit mutant, substitution of a critical amino acid regarding the formation of the native heterotetrameric enzyme) [Baris 2009]; LSP327A (large subunit mutant, substitution of a critical amino acid regarding the formation of the native heterotetrameric enzyme) [Baris 2009]; LSR45A (large subunit mutant, substitution of a critical amino acid regarding the formation of the native heterotetrameric enzyme) [Baris 2009]; LSR88A (large subunit mutant, substitution of a critical amino acid regarding the formation of the native heterotetrameric enzyme) [Baris 2009]; LSR92A (large subunit mutant, substitution of a critical amino acid regarding the formation of the native heterotetrameric enzyme) [Baris 2009]; LST328A/I330A (large subunit mutant, substitution of critical amino acids regarding the formation of the native heterotetrameric enzyme) [Baris 2009]; LSW135A (large subunit mutant, substitution of a critical amino acid regarding the formation of the native heterotetrameric enzyme) [Baris 2009]; LSW135R (large subunit mutant, substitution of a critical amino acid regarding the formation of the native heterotetrameric enzyme) [Baris 2009]; construction of a hybrid AGPase composed of portions from the maize endosperm and the potato tuber AGPases in the small subunit paired with a wild-type maize large subunit. The chimeric maize/potato heat stable enzyme lacks the cysteine responsible for redox changes [Boehlein 2013]
Variants in Solanum tuberosum: E38K (the enzyme activities of large subunit mutants E38K, G101N, and E38K/G101N are more readily stimulated by phosphate-ester metabolites, such as fructose 6-phosphate, fructose 2,6-bisphosphate, and ribose 5-phosphate, than that of wild-type) [Wakuta 2013]; E38K/G101N (in an Escherichia coli mutant defective in the synthesis of ADP-glucose, expression of large subunit mutant E38K/G101N mediates higher glycogen production than wild-type potato AGPase and the single mutant enzymes, E38K and G101N, individually. Purified large subunit mutant E38K/G101N shows higher sensitivity to 3-phosphoglycerate activation and tolerance to phosphate inhibition than mutants E38K or G101N. The enzyme activities of mutants E38K, G101N, and E38K/G101N are more readily stimulated by phosphate-ester metabolites, such as fructose 6-phosphate, fructose 2,6-bisphosphate, and ribose 5-phosphate, than that of wild-type) [Wakuta 2013]; G101N (the enzyme activities of large subunit mutants E38K, G101N, and E38K/G101N are more readily stimulated by phosphate-ester metabolites, such as fructose 6-phosphate, fructose 2,6-bisphosphate, and ribose 5-phosphate, than that of wild-type) [Wakuta 2013]; E370G (mutation in the large subunit alters the heterotetrameric stability along with the binding properties of substrate and effectors of the enzyme. The affinity of the large subunit E370G/small subunit wild-type AGPase for glucose-1-phosphate is 3fold less than for wild type AGPase. The mutant enzyme complex requires 3fold more 3-phosphogyceric acid to be activated and lis less heat stable) [Seferoglu 2014]
Subunits in Solanum tuberosum: homotetramer (4 * 50000, SDS-PAGE) [Sowokinos 1982, Preiss 1978]; heterotetramer (plant enzymes, composed of two large, 51000-60000 Da, and two small subunits, 50000-55000 Da) [Kleczkowski 1991]; homotetramer (bacterial enzyme is composed of four equally-sized subunits) [Kleczkowski 1991]; homotetramer [La Cognata 1995]; heterotetramer (the large subunit is 51000 Da, major function is to modulate the regulatory properties of the enzyme and the small subunit is 50000 Da, major function is catalysis, SDS-PAGE) [Ballicora 1995]; homotetramer (4 * 50000, the small subunit alone, SDS-PAGE) [Ballicora 1995]; homotetramer (4 * 50000, the small subunit enzyme TG-15, SDS-PAGE) [Salamone 2000]; heterotetramer (enzyme consists of two regulatory large subunits and two catalytic small subunits. Allosterism and catalysis are the products of an interplay between the regulatory large subunits and the catalytic small subunits that result in a synergistic response to the allosteric effectors and substrates) [Hwang 2005]; heterotetramer [Ballicora 2004]; chimeric enzyme containing N-terminus of Solanum tuberosum enzyme small subunit and C-terminus of Anabaena sp. small subunit and the inverse chimera. The N-terminus determines stability and regulatory redox-dependent properties. The interaction between the putative N- and C-domains determines the affinity for 3-phosphoglycerate. The large subunit functions mainly in modulating regulation of the enzyme by coordinate action of 3-phosphoglycerate and phosphate [Iglesias 2006]; tetramer (AGPase is a heterotetramer comprised of two identical large and two identical small subunits in plants) [Georgelis 2008a]; higher plant ADP-glucose pyrophosphorylase is a heterotetramer consisting of two subunit types, which have evolved at different rates from a common ancestral gene. The potato tuber small subunit displays both catalytic and regulatory properties. The large subunit possesses catalytic and regulatory properties only when assembled with small subunit, the net properties of the heterotetrameric enzyme is a product of subunit synergy, modeling of AGPase structures, overview [Hwang 2008]; heterotetramer (consists of two small, AGPB, and two slightly larger, AGPS, subunits) [Oliver 2008]; heterotetramer (the enzyme is composed of pairs of large, LS, and small subunits, SS, 2 * 51000 + 2 * 50000 Da) [Tuncel 2008]; heterotetramer (consists of two small and two large subunits) [Georgelis 2009]; heterotetramer (the enzyme is composed of pairs of large, LS, and small subunits, SS) [Baris 2009]
Molecular weight in Solanum tuberosum: 50000 Da (4 * 50000, SDS-PAGE) [Sowokinos 1982, Preiss 1978]; 200000 Da (sucrose density gradient centrifugation) [Sowokinos 1982]; 210000-240000 Da [Kleczkowski 1991]; amino acid sequences of two novel enzymes AGP S2 and AGP S3 and comparison of the degree if identity with another [La Cognata 1995]; 50000 Da (4 * 50000, the small subunit alone, SDS-PAGE) [Ballicora 1995]; amino acid composition and comparison [Zabawinski 2001, Crevillen 2003, Salamone 2000]; 50000 Da (4 * 50000, the small subunit enzyme TG-15, SDS-PAGE) [Salamone 2000]; 200000 Da (gel filtration of homotetramer small subunit enzyme TG-15) [Salamone 2000]; 200000 Da (gel filtration) [Burger 2003]; 50000 Da (AGPase subunit B, monomer, determined by SDS-PAGE and Western blot analysis) [Oliver 2008]; 100000 Da (AGPase subunit B, dimer, determined by SDS-PAGE and Western blot analysis) [Oliver 2008]; 50000 Da (small subunit, SS) [Tuncel 2008]; 51000 Da (small subunit, LS) [Tuncel 2008]; 202000 Da (heterotetramer) [Tuncel 2008]; 207000 Da (heterotetramer, determined by SDS-PAGE and Western blot analysis) [Baris 2009]
pH optimum in Solanum tuberosum: 8 (HEPES, bicine and glycylglycine buffer) [Sowokinos 1982]; 8 (ADP-glucose synthesis) [Sowokinos 1982]; 8.5 (Tris buffer) [Sowokinos 1982]; 8.5 (ADP-glucose synthesis) [Sowokinos 1982]; 8 (pyrophosphorolysis) [Sowokinos 1981]; 8 [Preiss 1978]; 8.5 [Preiss 1978]; 8 (assay at) [Chen 2007]; 7.4 (assay at) [Boehlein 2008b]
pH range in Solanum tuberosum: 6.8-9.5 (about half-maximal activity at pH 6.8 and about 70% of maximal activity at pH 9.5) [Sowokinos 1981]
Temperature optimum in Solanum tuberosum: 37 °C (assay at) [Chen 2007, Hwang 2008, Boehlein 2008b]
Thermal stability in Solanum tuberosum: 60 °C (large and truncated small subunits: 24% remaining activity, large and small subunits: 89% remaining activity, the small subunit: 98% remainig activity after heat treatment) [Ballicora 1995]; 65 °C (large and truncated small subunits: 1.4% remaining activity, large and small subunits: 83% remaining activity, the small subunit: 102% remainig activity after heat treatment) [Ballicora 1995]; 55 °C (purification of small subunit enzyme TG-15 involves a 7 min/55°C heat shock step) [Salamone 2000]; 60 °C (5 min, the recombinant LRKNSWT heterotetrameric mutant retains 92% of wild-type AGPase activity, the recombinant SWT homotetrameric mutant has an intermediate level of 68%, whereas the recombinant homotetrameric mutant LRKN shows only below 7% of wild-type activity) [Hwang 2008]; 42 °C (wild-type AGPAse in the absence of 3-phosphoglycerate has a half-life of 1 min, whereas mutant Mos(1-198) has a half-life of 5.5 min, when 3-phosphoglycerate is added to the wid-type enzyme, the half-life increases to 5.5 min and the half-life of the mutant is incrwased to 9.4 min) [Boehlein 2008b]

Enzyme: EC 2.7.7.27: glucose-1-phosphate adenylyltransferase.

References:
[Sowokinos 1982] Sowokinos, J.R.; Preiss, J. Pyrophphosphorylases in Solanum tuberosum, III. Purification, physical, and catalytic properties of ADPglucose pyrophophorylase in potatoes (1982), Plant Physiol., 69, 1459-1466.
[Sowokinos 1981] Sowokinos, J.R. Pyrophphosphorylases in Solanum tuberosum, II. Catalytic properties an reguation of ADP-glucose and UDP-glucose pyrophosphorylase activities in potatoes (1981), Plant Physiol., 68, 924-929.
[Kleczkowski 1991] Kleczkowski, L.A.; Villand, P.; Lönneborg, A.; Olsen O.A.; Lüthi, E. Plant ADP-glucose pyrophosphoylase - recent advances and biotechnological perspectives (1991), Z. Naturforsch. C, 46c, 605-612.
[Preiss 1978] Preiss, J. Regulation of adenosine diphosphate glucose pyrophosphorylase (1978), Adv. Enzymol. Relat. Areas Mol. Biol., 46, 317-381.
[La Cognata 1995] La Cognata, U.; Willmitzer, L.; Müller-Röber, B. Molecular cloning and characterization of novel isoforms of potato ADP-glucose pyrophosphorylase (1995), Mol. Gen. Genet., 246, 538-548.
[Ballicora 1995] Ballicora, M.A.; Laughlin, M.J.; Fu, Y.; Okita, T.W.; Barry, G.F.; Preiss, J. Adenosine 5'-diphosphate-glucose pyrophosphorylase from potato tuber. Significance of the N terminus of the small subunit for catalytic properties and heat stability (1995), Plant Physiol., 109, 245-251.
[Zabawinski 2001] Zabawinski, C.; Van Den Koornhuyse, N.; D'Hulst, C.; Schlichting, R.; Giersch, C.; Delrue, B.; Lacroix, J.M.; Preiss, J.; Ball, S. Starchless mutants of Chlamydomonas reinhardtii lack the small subunit of a heterotetrameric ADP-glucose pyrophosphorylase (2001), J. Bacteriol., 183, 1069-1077.
[Crevillen 2003] Crevillen, P.; Ballicora, M.A.; Merida, A.; Preiss, J.; Romero, J.M. The different large subunit isoforms of Arabidopsis thaliana ADP-glucose pyrophosphorylase confer distinct kinetic and regulatory properties to the heterotetrameric enzyme (2003), J. Biol. Chem., 278, 28508-28515.
[Salamone 2000] Salamone, P.R.; Greene, T.W.; Kavakli, I.H.; Okita, T.W. Isolation and characterization of a higher plant ADP-glucose pyrophosphorylase small subunit homotetramer (2000), FEBS Lett., 482, 113-118.
[Burger 2003] Burger, B.T.; Cross, J.M.; Shaw, J.R.; Caren, J.R.; Greene, T.W.; Okita, T.W.; Hannah, L.C. Relative turnover numbers of maize endosperm and potato tuber ADP-glucose pyrophosphorylases in the absence and presence of 3-phosphoglyceric acid (2003), Planta, 217, 449-456.
[Jin 2005] Jin, X.; Ballicora, M.A.; Preiss, J.; Geiger, J.H. Crystal structure of potato tuber ADP-glucose pyrophosphorylase (2005), EMBO J., 24, 694-704.
[Hwang 2005] Hwang, S.K.; Salamone, P.R.; Okita, T.W. Allosteric regulation of the higher plant ADP-glucose pyrophosphorylase is a product of synergy between the two subunits (2005), FEBS Lett., 579, 983-990.
[Ballicora 2004] Ballicora, M.A.; Iglesias, A.A.; Preiss, J. ADP-glucose pyrophosphorylase: A regulatory enzyme for plant starch synthesis (2004), Photosynth. Res., 79, 1-24.
[Cross 2004] Cross, J.M.; Clancy, M.; Shaw, J.R.; Greene, T.W.; Schmidt, R.R.; Okita, T.W.; Hannah, L.C. Both subunits of ADP-glucose pyrophosphorylase are regulatory (2004), Plant Physiol., 135, 137-144.
[Boehlein 2005] Boehlein, S.K.; Sewell, A.K.; Cross, J.; Stewart, J.D.; Hannah, L.C. Purification and characterization of adenosine diphosphate glucose pyrophosphorylase from maize/potato mosaics (2005), Plant Physiol., 138, 1552-1562.
[Kim 2007] Kim, D.; Hwang, S.K.; Okita, T.W. Subunit interactions specify the allosteric regulatory properties of the potato tuber ADP-glucose pyrophosphorylase (2007), Biochem. Biophys. Res. Commun., 362, 301-306.
[Hwang 2006] Hwang, S.K.; Hamada, S.; Okita, T.W. ATP binding site in the plant ADP-glucose pyrophosphorylase large subunit (2006), FEBS Lett., 580, 6741-6748.
[Chen 2007] Chen, L.S.; Qi, Y.P. Dithiothreitol decreases in vitro activity of ADP-glucose pyrophosphorylase from leaves of apple (Malus domestica Borkh.) and many other plant species (2007), Phytochem. Anal., 18, 300-305.
[Hwang 2007] Hwang, S.K.; Hamada, S.; Okita, T.W. Catalytic implications of the higher plant ADP-glucose pyrophosphorylase large subunit (2007), Phytochemistry, 68, 464-477.
[Iglesias 2006] Iglesias, A.A.; Ballicora, M.A.; Sesma, J.I.; Preiss, J. Domain swapping between a cyanobacterial and a plant subunit ADP-glucose pyrophosphorylase (2006), Plant Cell Physiol., 47, 523-530.
[Ventriglia 2007] Ventriglia, T.; Ballicora, M.A.; Crevillen, P.; Preiss, J.; Romero, J.M. Regulatory properties of potato-Arabidopsis hybrid ADP-glucose pyrophosphorylase (2007), Plant Cell Physiol., 48, 875-880.
[Georgelis 2008a] Georgelis, N.; Braun, E.L.; Hannah, L.C. Duplications and functional divergence of ADP-glucose pyrophosphorylase genes in plants (2008), BMC Evol. Biol., 8, 232.
[Hwang 2008] Hwang, S.K.; Nagai, Y.; Kim, D.; Okita, T.W. Direct appraisal of the potato tuber ADP-glucose pyrophosphorylase large subunit in enzyme function by study of a novel mutant form (2008), J. Biol. Chem., 283, 6640-6647.
[Oliver 2008] Oliver, S.N.; Tiessen, A.; Fernie, A.R.; Geigenberger, P. Decreased expression of plastidial adenylate kinase in potato tubers results in an enhanced rate of respiration and a stimulation of starch synthesis that is attributable to post-translational redox-activation of ADP-glucose pyrophosphorylase (2008), J. Exp. Bot., 59, 315-325.
[Boehlein 2008b] Boehlein, S.K.; Shaw, J.R.; Stewart, J.D.; Hannah, L.C. Characterization of an autonomously activated plant adenosine diphosphate glucose pyrophosphorylase (2008), Plant Physiol., 149, 318-326.
[Tuncel 2008] Tuncel, A.; Kavakli, I.H.; Keskin, O. Insights into subunit interactions in the heterotetrameric structure of potato ADP-glucose pyrophosphorylase (2008), Biophys. J., 95, 3628-3639.
[Kim 2009] Kim, T.W.; Goo, Y.M.; Lee, C.H.; Lee, B.H.; Bae, J.M.; Lee, S.W. The sweet potato ADP-glucose pyrophosphorylase gene (ibAGP1) promoter confers high-level expression of the GUS reporter gene in the potato tuber (2009), C. R. Biol., 332, 876-885.
[Georgelis 2009] Georgelis, N.; Shaw, J.R.; Hannah, L.C. Phylogenetic analysis of ADP-glucose pyrophosphorylase subunits reveals a role of subunit interfaces in the allosteric properties of the enzyme (2009), Plant Physiol., 151, 67-77.
[Baris 2009] Baris, I.; Tuncel, A.; Ozber, N.; Keskin, O.; Kavakli, I.H. Investigation of the interaction between the large and small subunits of potato ADP-glucose pyrophosphorylase (2009), PLoS Comput. Biol., 5, e1000546.
[Boehlein 2013] Boehlein, S.K.; Shaw, J.R.; Hwang, S.K.; Stewart, J.D.; Curtis Hannah, L. Deciphering the kinetic mechanisms controlling selected plant ADP-glucose pyrophosphorylases (2013), Arch. Biochem. Biophys., 535, 215-226.
[Wakuta 2013] Wakuta, S.; Shibata, Y.; Yoshizaki, Y.; Saburi, W.; Hamada, S.; Ito, H.; Hwang, S.K.; Okita, T.W.; Matsui, H. Modulation of allosteric regulation by E38K and G101N mutations in the potato tuber ADP-glucose pyrophosphorylase (2013), Biosci. Biotechnol. Biochem., 77, 1854-1859.
[Cakir 2015] Cakir, B.; Tuncel, A.; Green, A.R.; Koper, K.; Hwang, S.K.; Okita, T.W.; Kang, C. Substrate binding properties of potato tuber ADP-glucose pyrophosphorylase as determined by isothermal titration calorimetry (2015), FEBS Lett., 589, 1444-1449.
[Seferoglu 2014] Seferoglu, A.B.; Koper, K.; Can, F.B.; Cevahir, G.; Kavakli, I.H. Enhanced heterotetrameric assembly of potato ADP-glucose pyrophosphorylase using reverse genetics (2014), Plant Cell Physiol., 55, 1473-1483.